# Carboxynorspermidine
KEGG compound C18174

Properties:
- Formula: C7H17N3O2
- Exact mass: 175.1321
- Mol weight: 175.23

Reactions:
- 1,3-Diaminopropane + L-Aspartate 4-semialdehyde + NADPH + H+ <=> Carboxynorspermidine + H2O + NADP+ (R09080, EC 1.5.1.43)
- Carboxynorspermidine <=> Norspermidine + CO2 (R09082, EC 4.1.1.96)

Pathways:
- Arginine and proline metabolism (map00330)
- Metabolic pathways (map01100)

Cross-references:
- PubChem: 96024390
- ChEBI: 67204
